a 1,2-diacyl-sn-glycero-3-phospho-(1'-sn-glycerol) + N-(acetyl)-sphing-4-enine = 1-O-acyl-N-(acetyl)-sphing-4-enine + 1-acyl-sn-glycero-3-phospho-(1'-sn-glycerol)
Rhea reaction RHEA:78363

Participants:
- a 1,2-diacyl-sn-glycero-3-phospho-(1'-sn-glycerol) [1,2-diacyl-sn-glycero-3-phospho-(1'-sn-glycerol)(1−)]: CHEBI:64716; formula C8H12O10PR2, charge -1; SMILES *C(=O)OC[C@H](COP(=O)([O-])OC[C@@H](O)CO)OC(*)=O
- N-(acetyl)-sphing-4-enine [N-acetylsphingosine]: CHEBI:46979; formula C20H39NO3, charge 0; SMILES CCCCCCCCCCCCC/C=C/[C@@H](O)[C@H](CO)NC(C)=O
- 1-O-acyl-N-(acetyl)-sphing-4-enine [1-O-acyl-N-acetylsphingosine]: CHEBI:84483; formula C21H38NO4R, charge 0; SMILES *C(=O)OC[C@H](NC(C)=O)[C@H](O)/C=C/CCCCCCCCCCCCC
- 1-acyl-sn-glycero-3-phospho-(1'-sn-glycerol) [1-acyl-sn-glycero-3-phospho-(1'-sn-glycerol)(1−)]: CHEBI:64840; formula C7H13O9PR, charge -1; SMILES *C(=O)OC[C@@H](O)COP(=O)([O-])OC[C@@H](O)CO
Reaction SMILES (left to right): *C(=O)OC[C@H](COP(=O)([O-])OC[C@@H](O)CO)OC(*)=O.CCCCCCCCCCCCC/C=C/[C@@H](O)[C@H](CO)NC(C)=O>>*C(=O)OC[C@H](NC(C)=O)[C@H](O)/C=C/CCCCCCCCCCCCC.*C(=O)OC[C@@H](O)COP(=O)([O-])OC[C@@H](O)CO
Status: approved, chemically balanced.
General form of 1 reaction(s):
- 1-octadecanoyl-2-(9Z-octadecenoyl)-sn-glycero-3-phospho-(1'-sn-glycerol) + N-(acetyl)-sphing-4-enine = 1-octadecanoyl-sn-glycero-3-phospho-(1'-sn-glycerol) + 1-(9Z-octadecenoyl)-N-(acetyl)-sphing-4-enine (RHEA:57148)

Enzymes curated in Swiss-Prot (5 proteins, 5 organisms):
- Homo sapiens (Human): PLA2G15, Lysosomal phospholipase A and acyltransferase (Q8NCC3; physiological direction left-to-right; experimental; PMID:29724779)
- Bos taurus (Bovine): PLA2G15, Lysosomal phospholipase A and acyltransferase (Q8WMP9; physiological direction left-to-right; by similarity)
- Canis lupus familiaris (Dog) (Canis familiaris): PLA2G15, Lysosomal phospholipase A and acyltransferase (Q6XPZ3; physiological direction left-to-right; by similarity)
- Mus musculus (Mouse): Pla2g15, Lysosomal phospholipase A and acyltransferase (Q8VEB4; physiological direction left-to-right; by similarity)
- Rattus norvegicus (Rat): Pla2g15, Lysosomal phospholipase A and acyltransferase (Q675A5; physiological direction left-to-right; by similarity)

Literature: PMID:29724779
